Metabolic regulation of ferroptosis in the tumor microenvironment
Metabolic regulation of ferroptosis in the tumor microenvironment. Nneka E. Mbah, et al. J Biol Chem. 2022 Mar;298(3):101617. PMC8892088, F1

The first and well-characterized pathway governing ferroptosis. Ferroptosis is mediated by an iron-dependent accumulation and propagation of lipid peroxidation reactions. Iron (Fe3+) bound to transferrin is internalized into cells via receptor-mediated endocytosis and subsequently released as redox-reactive iron (Fe2+) required for Fenton chemistry. Upstream ferroptosis induction can occur as a result of cysteine starvation via inhibition of system xC− using small-molecule inhibitors (Erastin, IKE, Glutamate), genetic deletion of SLC7A11, or cystine withdrawal, which result in diminished GSH levels, and impaired GPX4 activity. In addition, direct inhibition of GPX4 with small-molecule compounds ((1S,3R)-RSL3, ML162) or GPX4 depleting class of ferroptosis compounds, can impair antioxidant system and result in the accumulation of lipid ROS leading to ferroptosis. Accordingly, ferroptosis is blocked by iron chelators, DFO and CPX, as well as radical trapping antioxidants, Ferrostatin-1, Liproxstatin-1, and Vitamin E. CPX, ciclopirox; DFO, deferoxamine; GPX4, glutathione peroxidase 4; GSH, glutathione; IKE, imidazole ketone erastin; ML162, molecular libraries 162; PUFA-PLs, polyunsaturated fatty acid phospholipids; ROS, reactive oxygen species; RSL3, Ras selective lethal 3.

Possible Homo sapiens genes, matched automatically to the figure's text: SLC7A11, SLC3A2, GPX4
Possible Mus musculus genes, matched automatically to the figure's text: Slc7a11, 1S, Slc3a2, Gpx4
